One subsystem of Published model iRS1563, a genome-scale metabolic model of Zea mays: 5 reactions and 7 genes.
The model file names no subsystems; reactions are grouped by the subsystem or pathway that their identifiers have in BiGG, VMH, KEGG or MetaCyc, so a group may be only a fragment of its pathway.

- H2O + Glycan (G13032_c) => D-Galactose + Glycan (G06780_c) in the cytoplasm. R07807_c, no gene assigned.
- H2O + Glycan (G06780_c) => N-Acetyl-D-galactosamine + Glycan (G08421_c) in the cytoplasm. R07810_c, encoded by GRMZM2G057231 and LOC100193712 [GRMZM2G010044].
- H2O + Glycan (G13033_c) => N-Acetyl-D-galactosamine + Glycan (G08421_c) in the cytoplasm. R07809_c, encoded by GRMZM2G023667 and LOC100282444 [GRMZM2G108318].
- Acetyl-CoA + Glycan (G13037_m) <=> CoA + Glycan (G13038_m) in the mitochondrion. acetyl-CoA:heparan-alpha-D-glucosaminide N-acetyltransferase, encoded by LOC100280714 [GRMZM2G022563] or LOC100274137 [GRMZM2G007757].
- H2O + Glycan (G13038_c) => N-Acetyl-D-glucosamine + Glycan (G13039_c) in the cytoplasm. R07816_c, encoded by GRMZM2G110175 or GRMZM2G110175.

Genes: GRMZM2G023667, LOC100282444, GRMZM2G057231, LOC100193712, LOC100280714, LOC100274137, GRMZM2G110175

Subsystem: Glycosaminoglycan degradation